Organism: Daldinia grandis CBS 114736

Genes, in cluster order
- dgrC (F4814DRAFT_453811; KAI0096558.1; 370 aa, -): geranyl pyrophosphate synthase DgrC
- dgrA (F4814DRAFT_136125; KAI0096559.1; 592 aa, -): terpene synthase DgrA
- dgrB (F4814DRAFT_453813; KAI0096560.1; 521 aa, +): cytochrome P450 monooxygenase DgrB

References: PMID 39489701

The cluster makes (-)-vinigrol or its analogue (FunBGCs FBGC00799).